MNXR136977: transport of ethylsalicylate [extraorganism-cytosol](passive)

Reaction: Ethyl salicylate [side 1] = Ethyl salicylate [side 2]
Mass and charge balanced. Transport between compartments.
Compounds:
- Ethyl salicylate (MNXM11533; chebi:88839), C9H10O3, charge 0, SMILES CCOC(=O)C1=C(O)C=CC=C1

The same reaction in each source database:
- ModelSEED rxn12409 (transport of ethylsalicylate [extraorganism-cytosol](passive); TRANS-RXN-CPDIM-6112; transport of ethylsalicylate (passive)): ethylsalicylate [outside] = ethylsalicylate [inside]
